Organism: Escherichia coli K-12

## Transport
L-Valine: Cytosol => Periplasmic Space; transporter in Inner Membrane

## Subunits
Uncharacterized protein ygaH (ygaH, UniProt P43667). Involved in efflux transmembrane transporter activity. Specific function unknown.
Inner membrane protein ygaZ (ygaZ, UniProt P76630). Amino acid transport and metabolism. Specific function unknown.

Enzyme or complex:  L-valine efflux transporter